Glycogen biosynthesis in Salinibacter ruber (strain DSM 13855 / M31)

Class: Glycan biosynthesis

Member: 1,4-alpha-glucan branching enzyme GlgB, gene glgB (SRU_0846), UniProt Q2S4A0, EC 2.4.1.18
  Transfers a segment of a (1->4)-alpha-D-glucan chain to a primary hydroxy group in a similar glucan chain.
  Evidence for the pathway: by sequence model
